SynGO synapse annotation of Myo6
GO-CAM causal activity model. Organism: Mus musculus.
Rationale: Immunostaining of Myosin VI in mature rat hippocampal neurons show partial colocalization with the synaptic marker PSD-95 (Fig. 2A) Biochemical fractionation showed that Myo6 is enriched in the PSD fraction (Fig. 2 B) from the cortex, hippocampus, and cerebellum. Myosin VI deficient neurons have fewer synapses and dendritic spines (Fig. 5) and display defective AMPAR internalisation (Fig. 7). Myosin VI associates with PSD proteins (Fig. 6). Experimental description: M&M: Sv/wt (Myo6sv/J) mice were purchased from The Jackson Laboratory For immunohistochemistry 1-yr-old C57/B6J mice (The Jackson Laboratory) were used. C57/B6J mouse brains or Lewis rat brain regions were homogenised and used for PSD fractionations IPs were done by extracts made from adult rat brain.
Gene products: Myo6

Annotated activities:
1. activity of Myo6 [cell fractionation, cell-based assay, direct assay, immunodetection assay, knockout, wide-field fluorescence microscopy: PMID 15657400]
   occurs in: postsynaptic density (part of glutamatergic synapse (part of hippocampal formation)) [PMID 15657400]